Isoprenoid-Derived Metabolites and Sugars in the Regulation of Flowering Time: Does Day Length Matter?
Isoprenoid-Derived Metabolites and Sugars in the Regulation of Flowering Time: Does Day Length Matter?. Katarzyna Gawarecka, et al. Front Plant Sci. 2021;12:765995. PMC8738093, F2

Regulation of the floral transition by the gibberellin signaling pathway in different photoperiods in SAM and Leaves. Proteins involved in signaling pathways under SD, LD or both photoperiods are shown in ovals with a blue, orange or blue-orange background, respectively. Positive regulatory interactions are depicted by blue arrows and negative interactions are depicted by red T-bars. The thick lines represent protein-protein interactions, whereas thin lines indicate transcriptional regulation. Unknown mechanisms are depicted by dotted lines. Protein complexes are depicted as partially overlapping ovals. The regulation by the PKL is not fully understood; therefore, the GA signaling proteins are placed in an oval with a dotted border. miRNA is indicated by an oval with a black border.

Automatic matches of the figure's words to Homo sapiens gene names (unchecked): CRY1, ELF3
